Lgals8 (MGI:MGI:1928481)
Organism: Mus musculus
Type: Gene Ontology causal activity model

Annotated activities:
- Lgals8 has carbohydrate binding [direct assay: PMID 21753146]
- Lgals8 acts causally upstream of or within plasma cell differentiation (occurs in spleen; results in acquisition of features of B cell) [direct assay: PMID 21753146]
- Lgals8 acts causally upstream of or within T cell costimulation [direct assay: PMID 22357632]